Steroid hormones in oxalate metabolism (A) Endogenous pathways for oxalate synthesis in hepatocytes
Steroid hormones and nephrolithiasis: regulation of urine components metabolism and inflammation. Xinrong Zhang, et al. Biol Sex Differ. 2026;17(NA). PMC12930716, F2

Role of steroid hormones in oxalate metabolism (A) Endogenous pathways for oxalate synthesis in hepatocytes. Estrogen (red arrow) promotes AGT while inhibiting GO and LDH, thereby suppressing oxalate synthesis. Androgen (blue arrow) enhances GO, increasing oxalate production. (B) Oxalate transport in the renal proximal tubule. Estrogen (red arrow) reduces SLC26A6 transport, decreasing oxalate secretion, while androgen has the opposite effect. Androgen (blue arrow) enhances SLC26A1 transport, increasing blood oxalate concentration. AGT, alanine-glyoxylate aminotransferase; GO, glycolate oxidase; GRHPR, glyoxylate reductase; LDH, lactate dehydrogenase; HOGA, 4-hydroxy-2-oxoglutarate aldolase

Candidate Homo sapiens genes, from OCR of the figure and alias matching: GRHPR, AGT, SLC26A6, SLC26A1
